Organism: Mus musculus
Source: CORUM 5.0

Subunits:
Mob4
Ppp2ca
Ppp2r1a
Strn3

Complex: Mob4-Ppp2ca-Ppp2r1a-Strn3 complex